TRNA modification in Rhizobium johnstonii (strain DSM 114642 / LMG 32736 / 3841) (Rhizobium leguminosarum bv. viciae)

Class: tRNA modification

Member: tRNA-cytidine(32) 2-sulfurtransferase, gene ttcA (RL2622), UniProt Q1MG13, EC 2.8.1.-
  cytidine(32) in tRNA + S-sulfanyl-L-cysteinyl-[cysteine desulfurase] + AH2 + ATP => 2-thiocytidine(32) in tRNA + L-cysteinyl-[cysteine desulfurase] + A + AMP + diphosphate + H(+) [RHEA:57048]
  Cofactors: Mg(2+), [4Fe-4S] cluster
  Location: Cytoplasm
  Evidence for the pathway: by sequence model
